Organism: Homo sapiens

Regulation collected from pathway and interaction resources:
- FOXP3 (Forkhead box protein P3) regulates transcription of [this gene product] [HTRIdb; PMID 20554955]

Intercellular roles and location: ecm, ligand, secreted

Target: MST1L
Identifier: Q2TV78
Protein name: Putative macrophage stimulating 1-like protein